ARL14EP
Organism: Homo sapiens
Identifier: Q8N8R7
Protein name: ARL14 effector protein

Regulation collected from pathway and interaction resources:
Binding partners, no direction known: SETDB2 [HINT, HuRI, IntAct; PMID 33961781, 25416956, 31515488, 32296183]

Intercellular roles and location: intracellular